# Hoxb13 (homeobox B13)

Organism: Mus musculus
Source: PhosphoSitePlus regulatory sites

Modified sites with a known effect (1):
- S204 phosphorylation: KAAFAEPsVQHPPPD | function: intracellular localization | process: cell cycle regulation; cell growth, altered | PMID 32499640

Protein type: DNA-binding; Transcription factor
UniProt: P70321
